MSMP (Homo sapiens): relations recorded in Comparative Toxicogenomics Database
Gene-to-gene relations here were derived automatically, often by joining two papers through a shared chemical. They need not mean that one gene acts on the other.

MSMP has its state changed by AQP7 [PMID 11972053, 32406909]; AQP9 [PMID 11972053, 19341753, 32406909]; AS3MT [PMID 28537708, 32406909]; CTSL [PMID 23968587, 32406909]; GSTO1 [PMID 16930657, 32406909]; PNP [PMID 12928150, 19248796, 32406909]; SLCO1B1 [PMID 16479312, 32406909].
MSMP is affected by Lactic Acid [PMID 30851411]; arsenite(3-) [PMID 32406909]; dioxygen [PMID 26516004].
MSMP is in a complex with G3BP1.